Reaction: H2O + 2-(3'-Methoxyphenyl)-N-acetyl-alpha-neuraminic acid <-> N-Acetylneuraminate + m-Hydroxyanisole (SABIO-RK)
MetaNetX Reaction: MNXR172053

Homo sapiens: exo-alpha-sialidase (EC 3.2.1.18). Source: Characterization of neuraminidase activity of cultured human fibroblasts (PMID 444545).
  - H2O + 2-(3'-Methoxyphenyl)-N-acetyl-alpha-neuraminic acid => N-Acetylneuraminate + m-Hydroxyanisole; tissue fibroblast; pH 4.6, 37 °C; Km(2-(3'-Methoxyphenyl)-N-acetyl-alpha-neuraminic acid) 0.0011 M, concentration(2-(3'-Methoxyphenyl)-N-acetyl-alpha-neuraminic acid) 0 to 0.01 M